50S ribosomal protein L29 (rpmC, b3312, UniProt P0A7M6)

Organism: Escherichia coli K-12 MG1655
General function: translation
Specific function: Binds 23S rRNA. It is not essential for growth.One of the proteins that surrounds the polypeptide exit tunnel on the outside of the subunit. Contacts trigger factor (PubMed:12226666).

Gene Ontology:
Function: cytosolic large ribosomal subunit; rRNA binding; structural constituent of ribosome; translation